baiA2 (3alpha-hydroxy bile acid-CoA-ester 3-dehydrogenase 2, P19337), [Clostridium] scindens
============================================================

Lipid metabolism enzyme curated in SwissLipids (SLP:000001731). Curated reactions: 8.

- 1 NAD+ + 1 chenodeoxycholoyl-CoA => 1 NADH + 1 3-oxo-chenodeoxycholoyl-CoA + 1 H+ [RHEA:52585]
- 1 choloyl-CoA + 1 NAD+ => 1 H+ + 1 3-oxo-choloyl-CoA + 1 NADH [RHEA:52589]
- 1 NAD+ + 1 deoxycholoyl-CoA => 1 NADH + 1 H+ + 1 3-oxo-deoxycholoyl-CoA [RHEA:52593]
- 1 NAD+ + 1 lithocholyl-CoA => 1 H+ + 1 3-oxo-lithocholoyl-CoA + 1 NADH [RHEA:52597]
- 7alpha,12alpha-dihydroxy-3-oxochol-24-oyl-CoA + NADH + H(+) => choloyl-CoA + NAD(+) [RHEA:52590]
- 7alpha-hydroxy-3-oxochol-24-oyl-CoA + NADH + H(+) => chenodeoxycholoyl-CoA + NAD(+) [RHEA:52586]
- 3-oxocholan-24-oyl-CoA + NADH + H(+) => lithocholoyl-CoA + NAD(+) [RHEA:52598]
- 12alpha-hydroxy-3-oxocholan-24-oyl-CoA + NADH + H(+) => deoxycholoyl-CoA + NAD(+) [RHEA:52594]